Whole driver PC3-represented PCa signaling pathway
Driver network as a biomarker: systematic integration and network modeling of multi-omics data to derive driver signaling pathways for drug combination prediction. Lei Huang, et al. Bioinformatics. 2019 Oct 1;35(19):3709-3717. PMC6761967, F5

The whole driver PC3-represented PCa signaling pathway. Big nodes are the targets of synergistic drug combo, Elesclomol and Vincristine. The green nodes and red nodes are down and up regulated genes, respectively, and the yellow nodes are genes with non-significant differential expressions

Candidate Homo sapiens genes, from OCR of the figure and alias matching: MTOR, TNF, PTCH2, SNRPN, SNRNP70, ADCY7, SIAH1, SNRPA1, LEF1, SMAD2, F2RL3, CACNB2, ORC1, GRINA, SHC3, TFDP2, CACNA1I, CBL, PMAIP1, HSPD1, ITGA3, HSP90B1, CD247, RELB, BLNK, PARVB, CSK, MAGI2, TUBB2A, ADRA1B, LPA
